Type: synthetic organic

Targets:
Plasmodium falciparum non-SERCA-type Ca2+ -transporting P-ATPase (plasmodium falciparum nf54; Relative oocyst intensities, determined using transgenic reporter strain P. falciparum NF54-HGL, show that compound 1a has transmission-blocking potential)
Plasmodium falciparum non-SERCA-type Ca2+ -transporting P-ATPase [ATP4] (pEC50 7.7; plasmodium falciparum 3d7; SYBR Green assay)

Ligand: compound 1a [WO2021204952A1]